Regulation of Apoptosis (SBML model, repository LucaSforza/apricopt-sbml2sim)

Organism: Homo sapiens
Publication: PMID 11432772, PMID 12724336
Annotated as: Reactome R-HSA-169911, GO:0042981

A regulated balance between cell survival and apoptosis is essential for normal development and homeostasis of multicellular organisms (see Matsuzawa, 2001). Defects in control of this balance may contribute to autoimmune disease, neurodegeneration and cancer. Protein ubiquitination and degradation is one of the major mechanisms that regulate apoptotic cell death (reviewed in Yang and Yu 2003).

Compartments: cytosol GO:0005829; mitochondrial inner membrane GO:0005743; mitochondrial matrix GO:0005759

Species
- ARHGAP10 [cytosol] [cytosol]: symbol species_195125; UniProt A1A4S6 ARHGAP10; Reactome R-HSA-195125; Reactome R-MMU-195125; Reactome R-RNO-195125; Reactome R-CFA-195125; Reactome R-BTA-195125; Reactome R-SSC-195125; Reactome R-DRE-195125. Derived from a Reactome EntityWithAccessionedSequence. This is a protein
- p-T402-PAK2(213-524) [cytosol] [cytosol]: symbol species_211654; UniProt Q13177 PAK2; Reactome R-HSA-211654. Derived from a Reactome EntityWithAccessionedSequence. This is a protein
- perinuclear PAK-2p34:RHG10 complex [cytosol] [cytosol]: symbol species_211729; Reactome R-HSA-211729; UniProt A1A4S6 ARHGAP10; UniProt Q13177 PAK2; Reactome R-NUL-211727. Derived from a Reactome Complex. Here is Reactomes nested structure for this complex: (A1A4S6, Q13177). Reactome uses a nested structure for complexes, which cannot be fully represented in SBML Level 3 Version 1 core
- Ubiquitin ligase [cytosol] [cytosol]: symbol species_69593; Reactome R-HSA-69593. Derived from a Reactome GenomeEncodedEntity. A peptide or polynucleotide whose sequence is unknown and thus cannot be linked to external sequence databases or used for orthology inference
- OPA1(88-194) [mitochondrial inner membrane] [mitochondrial inner membrane]: symbol species_8867509; UniProt O60313 OPA1; Reactome R-HSA-8867509; Reactome R-MMU-8867509; Reactome R-RNO-8867509; Reactome R-CFA-8867509; Reactome R-BTA-8867509; Reactome R-SSC-8867509; Reactome R-DRE-8867509. Derived from a Reactome EntityWithAccessionedSequence. This is a protein
- PAK-2p34:RHG10 complex [cytosol] [cytosol]: symbol species_211701; Reactome R-HSA-211701; UniProt A1A4S6 ARHGAP10; UniProt Q13177 PAK2; Reactome R-NUL-211695. Derived from a Reactome Complex. Here is Reactomes nested structure for this complex: (A1A4S6, Q13177). Reactome uses a nested structure for complexes, which cannot be fully represented in SBML Level 3 Version 1 core
- 26S proteasome [cytosol] [cytosol]: symbol species_68819; Reactome R-HSA-68819; UniProt P25788 PSMA3; UniProt Q99460 PSMD1; UniProt O00232 PSMD12; UniProt P49720 PSMB3; UniProt Q99436 PSMB7; UniProt P20618 PSMB1; UniProt P28072 PSMB6. Derived from a Reactome Complex. Here is Reactomes nested structure for this complex: (2xP25788, Q99460, O00232, 2xP49720, 2xQ99436, 2xP20618, 2xP28072, P43686, P62195, 2xP25786, 2xP28070, P51665, O00487, Q13200, O00231, Q15008, Q9UNM6, P60896, Q16186, 2xP25789, P48556, 2xP28066, P62333, P35998, P17980, 2xP25787, 2xO14818, 2xP49721, O43242, 2xP28074, P62191, 2xP60900). Reactome uses a nested structure for complexes, which cannot be fully represented in SBML Level 3 Version 1 core
- H2O [mitochondrial matrix] [mitochondrial matrix]: symbol species_113521; CHEBI:15377; Reactome R-ALL-113521. Derived from a Reactome SimpleEntity. This is a small compound
- OPA1(195-960) [mitochondrial inner membrane] [mitochondrial inner membrane]: symbol species_8867513; UniProt O60313 OPA1; Reactome R-HSA-8867513; Reactome R-MMU-8867513; Reactome R-RNO-8867513; Reactome R-CFA-8867513; Reactome R-BTA-8867513; Reactome R-SSC-8867513; Reactome R-DRE-8867513. Derived from a Reactome EntityWithAccessionedSequence. This is a protein
- Ub [cytosol] [cytosol]: symbol species_113595; Reactome R-HSA-113595; UniProt P0CG47 UBB; UniProt P62987 UBA52; UniProt P0CG48 UBC; UniProt P62979 RPS27A; Reactome R-MMU-113595; Reactome R-RNO-113595; Reactome R-CFA-113595. Derived from a Reactome DefinedSet. This is a list of alternative entities, any of which can perform the given function
- K48polyUb-p-T402-PAK-2p43 [cytosol] [cytosol]: symbol species_3095873; UniProt Q13177 PAK2; Reactome R-HSA-3095873. Derived from a Reactome EntityWithAccessionedSequence. This is a protein
- OPA1 [mitochondrial inner membrane] [mitochondrial inner membrane]: symbol species_8867508; UniProt O60313 OPA1; Reactome R-HSA-8867508; Reactome R-MMU-8867508; Reactome R-RNO-8867508; Reactome R-CFA-8867508; Reactome R-BTA-8867508; Reactome R-SSC-8867508; Reactome R-DRE-8867508. Derived from a Reactome EntityWithAccessionedSequence. This is a protein
- OMA1:Zn2+ [mitochondrial inner membrane] [mitochondrial inner membrane]: symbol species_9840234; Reactome R-HSA-9840234; UniProt Q96E52 OMA1; CHEBI:29105; Reactome R-MMU-9840234; Reactome R-RNO-9840234; Reactome R-CFA-9840234; Reactome R-BTA-9840234; Reactome R-SSC-9840234. Derived from a Reactome Complex. Here is Reactomes nested structure for this complex: (Q96E52, 29105). Reactome uses a nested structure for complexes, which cannot be fully represented in SBML Level 3 Version 1 core

Reactions
1. Ubiquitination of PAK-2p34: p-T402-PAK2(213-524) [cytosol] [cytosol] + Ub [cytosol] [cytosol] => K48polyUb-p-T402-PAK-2p43 [cytosol] [cytosol]
   catalyst: Ubiquitin ligase [cytosol] [cytosol]
   Reactome R-HSA-211734, GO:0004842, EC 6.3.2.19, PMID 12853446, PMID 19754430
   PAK-2p34 is ubiquitinated prior to degradation (Jakobi et al., 2003). Here, ubiquitination of PAK-2p34 is described as occurring in the cytosol. However, to date it is not known whether this occurs in the nucleus or in the cytoplasm. Evidence for this reaction comes from experiments using both human and rabbit proteins. The polyubiquitin synthesized in the reaction is inferred to contain lysine-48 (K48) linkages because the modified protein is targeted to the proteasome (Komander 2009).
2. Rho GTPase-activating protein 10 (RHG10) interacts with caspase-activated PAK-2p34: ARHGAP10 [cytosol] [cytosol] + p-T402-PAK2(213-524) [cytosol] [cytosol] => PAK-2p34:RHG10 complex [cytosol] [cytosol]
   Reactome R-HSA-211716, PMID 15471851
   Murine PS-GAP interacts specifically with caspase-activated PAK-2p34, but not active or inactive full-length PAK-2, through a region between the GAP and SH3 domains (Koeppel et al.,2004). Evidence for this reaction comes from experiments using both mouse and rabbit proteins.
3. Interaction of PAK-2p34 with RGH10/ PS-GAP results in accumulation of PAK-2p34 in the perinuclear region: PAK-2p34:RHG10 complex [cytosol] [cytosol] => perinuclear PAK-2p34:RHG10 complex [cytosol] [cytosol]
   Reactome R-HSA-211731, PMID 15471851, PMID 12853446
   Following caspase mediated cleavage, PAK-2p34 translocates to the nucleus (Jakobi et al., 2003). The interaction with PS-GAP changes the localization of PAK-2p34 from the nucleus to the perinuclear region (Koeppel et al.,2004).
4. Proteasome mediated degradation of PAK-2p34: K48polyUb-p-T402-PAK-2p43 [cytosol] [cytosol] => Ub [cytosol] [cytosol]
   catalyst: 26S proteasome [cytosol] [cytosol]
   Reactome R-HSA-211715, GO:0004175, PMID 12853446
   Proteolytically activated PAK-2p34, but not full-length PAK-2, is degraded rapidly by the proteasome (Jakobi et al., 2003). Here, degradation of PAK-2p34 is described as occurring in the cytosol. However, to date it is not known whether this occurs in the nucleus or in the cytoplasm.
5. OMA1 hydrolyses OPA1: H2O [mitochondrial matrix] [mitochondrial matrix] + OPA1 [mitochondrial inner membrane] [mitochondrial inner membrane] => OPA1(88-194) [mitochondrial inner membrane] [mitochondrial inner membrane] + OPA1(195-960) [mitochondrial inner membrane] [mitochondrial inner membrane]
   catalyst: OMA1:Zn2+ [mitochondrial inner membrane] [mitochondrial inner membrane]
   Reactome R-HSA-8867344, GO:0004222, EC 3.4.24.11, EC 3.4.24.14, EC 3.4.24.17, EC 3.4.24.18, EC 3.4.24.19, EC 3.4.24.21, PMID 20038677, PMID 19001017
   Mitochondrial metalloendopeptidase OMA1 (OMA1) is part of the quality control system in the inner membrane of mitochondria. OMA1 controls the cleavage and function of mitochondrial dynamin-like 120 kDa protein (OPA1), a GTPase required for mitochondrial fusion and regulation of apoptosis (Head et al. 2009). OPA1 is suggested to be antiapoptotic and mutations in OPA1 are the most prevalent cause of dominant optic atrophy (DOA), a progressive eye disease which affects retinal ganglion cells in the optic nerve (Yu-Wai-Man et al. 2009).